cilia- and flagella-associated protein 70
KEGG ortholog K24932
Symbol: CFAP70, TTC18

Diseases:
Spermatogenic failure (H01282)

Functional classification:
KEGG Orthology (KO) > Brite Hierarchies > Protein families: signaling and cellular processes > Cilium and associated proteins
Cilium and associated proteins > Motile cilia and associated proteins > Other motile cilia associated proteins

Genes in model organisms:
Homo sapiens (human): CFAP70
Mus musculus (house mouse): Cfap70
Rattus norvegicus (rat): Cfap70
Danio rerio (zebrafish): cfap70

References:
Shamoto N et al. CFAP70 Is a Novel Axoneme-Binding Protein That Localizes at the Base of the Outer Dynein Arm and Regulates Ciliary Motility. Cells 7:E124 (2018) doi:10.3390/cells7090124
